Curated chemical-gene interactions, Comparative Toxicogenomics Database
Organism: Mus musculus

Effects on cell and tissue processes:
- [[Dietary Sucrose co-treated with Dietary Fats] affects fatty acid metabolic process] results in increased abundance of [Oleic Acid co-treated with the compound], in Liver (PMID 39084266)
- [beta-hexachlorocyclohexane affects regulation of fatty acid metabolic process] which results in increased abundance of the compound, in Liver (PMID 28397872)
- [Dichlorodiphenyl Dichloroethylene affects regulation of fatty acid metabolic process] which results in increased abundance of the compound, in Liver (PMID 28397872)

Compound: 11-octadecenoic acid (MeSH C050413)
